EC 5.1.1.5: lysine racemase (BRENDA)
Reaction: L-lysine = D-Lysine
Class: Isomerases > Racemases and epimerases > Acting on amino acids and derivatives
Synonyms: lyr, lysine racemase, Racemase, lysine
BRENDA pathways: lysine metabolism; ornithine metabolism
KEGG pathways: Biosynthesis of secondary metabolites; Lysine degradation
MetaCyc pathways: L-arginine degradation XIV (oxidative Stickland reaction); L-lysine degradation V; staphyloferrin A biosynthesis

Guengerich, F.P.; Broquist, H.P. Biosynthesis of slaframine, (1S,6S,8aS)-1-acetoxy-6-aminooctahydroindolizine, a parasympathomimetic alkaloid of fungal origin. II. The origin of pipecolic acid (1973), Biochemistry, 12, 4270-4274.
Organisms: Slafractonia leguminicola
Natural substrates and products: L-Lys gives rise to L-pipecolate that is utilized in the biosynthesis of the piperidine alkaloids 1-acetoxy-6-aminooctahydroindolizine and 3,4,5-trihydroxyoctahydro-1-pyridine. D-Lys is converted to D-N6-acetyllysine prior to further catabolism
Substrates and products: L-Lys -> D-Lys
Inhibitors (-): hydroxylamine

Chang, Y.F.; Adams, E. D-lysine catabolic pathway in Pseudomonas putida: interrelations with L-lysine catabolism (1974), J. Bacteriol., 117, 753-764.
Organisms: Pseudomonas putida
Natural substrates and products: lysine racemase, although functionally inactive for growth purposes, may still have regulatory significance in permitting cross-induction of D-lysine-related enzymes by L-lysine, and vice versa

Chen, I.; Lin, W.; Hsu, S.; Thiruvengadam, V.; Hsu, W. Isolation and characterization of a novel lysine racemase from a soil metagenomic library (2009), Appl. Environ. Microbiol., 75, 5161-5166.
Organisms: uncultured bacterium
Protein: C7ACH5 (from garden soil, the lyr gene may have only recently evolved from Escherichia coli N-acetyl-gamma-glutamyl-phosphate reductase and Deinococcus radiodurans N-acyl amino acid racemase, the partial regions of both enzymes might have been combined to evolve a novel enzyme, in which the new catalytic sites are created for catalyzing the racemization of lysine)
Natural substrates and products: L-lysine <=> D-lysine (product: enzyme exhibits higher specific activity toward lysine in the L-lysine to D-lysine direction than in the reverse reaction)
Metals and ions: Co2+ (addition of 2 mM extrinsic divalent ions enhances the enzyme activity up to 114.5%); Mg2+ (addition of 2 mM extrinsic divalent ions enhances the enzyme activity up to 83.6); Mn2+ (addition of 2 mM extrinsic divalent ions enhances the enzyme activity up to 97.3%); Zn2+ (analyzing of bound metal ions in purified Lyr with an inductively coupled plasma spectrometer shows that dialyzed Lyr contains 0.77 mol of Zn2+ per mol of the dimeric enzyme, while cobalt, magnesium, manganese, nickel, or copper ions are absent)
Inhibitors (-): dipicolinic acid (complete inhibition by metal-chelating agents in 50 mM Tris-HCl buffer (pH 8.0) at 30°C); EDTA (complete inhibition by metal-chelating agents in 50 mM Tris-HCl buffer (pH 8.0) at 30°C)
KM: 16.21 mM for L-lysine (in 50 mM Tris-HCl (pH 8.0), 2 mM cobalt chloride at 30°C); 23.48 mM for D-Lysine (in 50 mM Tris-HCl (pH 8.0), 2 mM cobalt chloride at 30°C)
kcat: 2.16 s-1 for D-Lysine (in 50 mM Tris-HCl (pH 8.0), 2 mM cobalt chloride at 30°C); 5.1 s-1 for L-lysine (in 50 mM Tris-HCl (pH 8.0), 2 mM cobalt chloride at 30°C)
Specific activity: 1.68 µmol/min/mg (substrate 10 mM D-lysine, in 50 mM Tris-HCl (pH 8.0), 2 mM cobalt chloride at 30°C); 3.61 µmol/min/mg (substrate 10 mM L-lysine, in 50 mM Tris-HCl (pH 8.0), 2 mM cobalt chloride at 30°C)
Molecular weight: 42700 Da (protein composed of 393 amino acids with the calculated molecular mass, confirmed by SDS-PAGE)
pH optimum: 8 (50 mM Tris-HCl)
Temperature optimum: 30 °C (maximum activity)
pH stability: 5-9 (about 15% of maximal activity is observed at pHs of below 5 and above 9)
Thermal stability: 50 °C (the enzyme shows considerable stability at 50°C, with a half-life of about 3 days)
Cloning: expression in Escherichia coli
Purification: by nickel chelate affinity chromatography
Names used: lyr; lysine racemase

Chen, I.C.; Thiruvengadam, V.; Lin, W.D.; Chang, H.H.; Hsu, W.H. Lysine racemase: a novel non-antibiotic selectable marker for plant transformation (2010), Plant Mol. Biol., 72, 153-169.
Organisms: uncultured bacterium
Protein: C7ACH5 (from soil, the lyr gene may have recently evolved from Escherichia coli N-acetyl-gamma-glutamyl-phosphate reductase and Deinococcus radiodurans N-acyl amino acid racemase, the partial regions of both enzymes might have been combined to evolve a novel enzyme, in which the new catalytic sites are created for catalyzing the racemization of lysine)
Natural substrates and products: L-lysine <=> D-lysine (product: D-lysine is used by the transgenic plants as nitrogen source)
Specific activity: enzyme is incubated in 1 ml of reaction mixture containing 50 mM Tris-HCl (pH 8.0), 2 mM cobalt chloride and 10 mM L- or D-lysine at 30°C, Lyr activities in 4 week old wild type and transgenic tobacco plants are determined, the specific activity of Lyr in the transgenic T2 plants selected on L-lysine ranges from 0.77 to 1.06 mU/mg protein, although transgenic plants exhibit considerable variation in enzyme activities, no phenotypic dissimilarities associated with L-lysine selection are found, suggesting that the Lyr gene as a selectable marker could be effective over a range of expression levels
Expression: to investigate the effect of Lyr expression on the amino acid profile of the host cells, the composition of free amino acids in the leaves of wild-type and transgenic tobacco plants is determined, the results reveal a substantial 40fold and a marginal 4fold increase of free L-aspartate content in the wild-type and transgenic plants, respectively, grown on L-lysine medium as compared to plants grown on medium containing D-lysine or without lysine supplement
Molecular weight: 43000 Da (determined by SDS-PAGE and Western Blot analysis)
pH optimum: 8 (assay at)
Temperature optimum: 30 °C (assay at)
Cloning: transformation of the lyr gene in Nicotiana benthamiana and Arabidopsis thaliana plants by means of Agrobacterium tumefaciens strains LBA4404 and GV3101, transgenic plants produce normal roots that penetrate into the selection medium and are healthy, the Lyr gene is found to be expressed as a protein in all the transgenic lines
Application: biotechnology (enzyme is a novel non-antibiotic selectable marker for plant transformation)
Names used: lyr; lysine racemase

Kato, S.; Hemmi, H.; Yoshimura, T. Lysine racemase from a lactic acid bacterium, Oenococcus oeni: structural basis of substrate specificity (2012), J. Biochem., 152, 505-508.
Organisms: Oenococcus oeni
Protein: OEOE_0162 (Q04HB7) (gene OEOE0162)
Natural substrates and products: L-lysine -> D-lysine; the Oenococcus oeni lysine racemase has a specific activity towards basic amino acids, residues Thr224 and Trp355 are important for enzyme substrate specificity
Substrates and products: D-lysine <=> L-lysine; D-ornithine <=> L-ornithine; L-lysine <=> D-lysine; L-Ornithine <=> D-Ornithine
Cofactors: pyridoxal 5'-phosphate (dependent on)
KM: 1-2 mM for D-Lysine (pH 8.0, 30°C, recombinant mutant T224I); 2-3 mM for L-lysine (pH 8.0, 30°C, recombinant mutant W355Y); 9.8 mM for D-Lysine (pH 8.0, 30°C, recombinant wild-type enzyme); 11 mM for L-lysine (pH 8.0, 30°C, recombinant wild-type enzyme); 15 mM for L-lysine (pH 8.0, 30°C, recombinant mutant T224I); 21 mM for D-Lysine (pH 8.0, 30°C, recombinant mutant W355Y); 22 mM for D-ornithine (pH 8.0, 30°C, recombinant wild-type enzyme); 27 mM for L-ornithine (pH 8.0, 30°C, recombinant wild-type enzyme); 27 mM for L-lysine (pH 8.0, 30°C, recombinant mutant T224I/W355Y); 31 mM for D-Lysine (pH 8.0, 30°C, recombinant mutant T224I/W355Y)
kcat: 0.15 s-1 for D-Lysine (pH 8.0, 30°C, recombinant mutant T224I/W355Y); 0.16 s-1 for L-lysine (pH 8.0, 30°C, recombinant mutant T224I/W355Y); 0.28 s-1 for D-Lysine (pH 8.0, 30°C, recombinant mutant T224I); 0.32 s-1 for L-lysine (pH 8.0, 30°C, recombinant mutant T224I); 0.88 s-1 for D-Lysine (pH 8.0, 30°C, recombinant mutant W355Y); 1.03 s-1 for L-lysine (pH 8.0, 30°C, recombinant mutant W355Y); 1.83 s-1 for L-ornithine (pH 8.0, 30°C, recombinant wild-type enzyme); 1.83 s-1 for D-ornithine (pH 8.0, 30°C, recombinant wild-type enzyme); 2.83 s-1 for D-Lysine (pH 8.0, 30°C, recombinant wild-type enzyme); 3.5 s-1 for L-lysine (pH 8.0, 30°C, recombinant wild-type enzyme)
kcat/KM: 0.005 mM-1 s-1 for D-Lysine (pH 8.0, 30°C, recombinant mutant T224I/W355Y); 0.006 mM-1 s-1 for L-lysine (pH 8.0, 30°C, recombinant mutant T224I/W355Y); 0.023 mM-1 s-1 for D-Lysine (pH 8.0, 30°C, recombinant mutant T224I); 0.025 mM-1 s-1 for L-lysine (pH 8.0, 30°C, recombinant mutant T224I); 0.042 mM-1 s-1 for D-Lysine (pH 8.0, 30°C, recombinant mutant W355Y); 0.045 mM-1 s-1 for L-lysine (pH 8.0, 30°C, recombinant mutant W355Y); 0.07 mM-1 s-1 for L-ornithine (pH 8.0, 30°C, recombinant wild-type enzyme); 0.08 mM-1 s-1 for D-ornithine (pH 8.0, 30°C, recombinant wild-type enzyme); 0.28 mM-1 s-1 for D-Lysine (pH 8.0, 30°C, recombinant wild-type enzyme); 0.32 mM-1 s-1 for L-lysine (pH 8.0, 30°C, recombinant wild-type enzyme)
Variants: T224I (site-directed mutagenesis, the mutant shows significantly decreased activity compared to the wild-type enzyme); T224I/W355Y (site-directed mutagenesis, the double mutant shows significantly decreased activity compared to the wild-type enzyme); W355Y (site-directed mutagenesis, the mutant shows significantly decreased activity compared to the wild-type enzyme)
pH optimum: 8 (assay at)
Temperature optimum: 30 °C (assay at)
Cloning: gene OEOE0162, DNA and amino acid sequence determination and analysis, expression of the enzyme in Escherichia coli strain BL21

Wu, H.M.; Kuan, Y.C.; Chu, C.H.; Hsu, W.H.; Wang, W.C. Crystal structures of lysine-preferred racemases, the non-antibiotic selectable markers for transgenic plants (2012), PLoS ONE, 7, e48301.
Organisms: Proteus mirabilis, Proteus mirabilis BCRC10725
Protein: lyr (M4GGR9) (gene lyr) [Proteus mirabilis, Proteus mirabilis BCRC10725]
Natural substrates and products: L-lysine -> D-lysine [Proteus mirabilis, Proteus mirabilis BCRC10725]
Substrates and products: L-arginine -> D-arginine (weaker activity) [Proteus mirabilis, Proteus mirabilis BCRC10725]; L-lysine -> D-lysine (preferred substrate) [Proteus mirabilis, Proteus mirabilis BCRC10725]
Cofactors: pyridoxal 5'-phosphate (dependent on, cofactor binding residues of the enzyme are Thr245, Gly262, Tyr78, Gly263, Arg173, and Arg260, overview) [Proteus mirabilis]
KM: 14.9 mM for L-arginine (pH 9.0, 50°C, recombinant His-tagged wild-type enzyme) [Proteus mirabilis]; 21.8 mM for L-lysine (pH 9.0, 50°C, recombinant His-tagged wild-type enzyme) [Proteus mirabilis]; 34.3 mM for L-lysine (pH 9.0, 50°C, recombinant His-tagged mutant T391Y/S394Y) [Proteus mirabilis]; 37.6 mM for L-lysine (pH 9.0, 50°C, recombinant His-tagged mutant T391Y) [Proteus mirabilis]; 47.7 mM for L-arginine (pH 9.0, 50°C, recombinant His-tagged mutant T391Y) [Proteus mirabilis]; 75.5 mM for L-arginine (pH 9.0, 50°C, recombinant His-tagged mutant T391Y/S394Y) [Proteus mirabilis]
kcat: 0.38 s-1 for L-arginine (pH 9.0, 50°C, recombinant His-tagged mutant T391Y/S394Y) [Proteus mirabilis]; 2.57 s-1 for L-lysine (pH 9.0, 50°C, recombinant His-tagged mutant T391Y/S394Y) [Proteus mirabilis]; 10.17 s-1 for L-arginine (pH 9.0, 50°C, recombinant His-tagged mutant T391Y) [Proteus mirabilis]; 10.83 s-1 for L-arginine (pH 9.0, 50°C, recombinant His-tagged wild-type enzyme) [Proteus mirabilis]; 23.07 s-1 for L-lysine (pH 9.0, 50°C, recombinant His-tagged mutant T391Y) [Proteus mirabilis]; 55.43 s-1 for L-lysine (pH 9.0, 50°C, recombinant His-tagged wild-type enzyme) [Proteus mirabilis]
kcat/KM: 0.005 mM-1 s-1 for L-arginine (pH 9.0, 50°C, recombinant His-tagged mutant T391Y/S394Y) [Proteus mirabilis]; 0.075 mM-1 s-1 for L-lysine (pH 9.0, 50°C, recombinant His-tagged mutant T391Y/S394Y) [Proteus mirabilis]; 0.21 mM-1 s-1 for L-arginine (pH 9.0, 50°C, recombinant His-tagged mutant T391Y) [Proteus mirabilis]; 0.61 mM-1 s-1 for L-lysine (pH 9.0, 50°C, recombinant His-tagged mutant T391Y) [Proteus mirabilis]; 0.73 mM-1 s-1 for L-arginine (pH 9.0, 50°C, recombinant His-tagged wild-type enzyme) [Proteus mirabilis]; 2.55 mM-1 s-1 for L-lysine (pH 9.0, 50°C, recombinant His-tagged wild-type enzyme) [Proteus mirabilis]
Function: active site structure and substrate docking modeling, overview [Proteus mirabilis]
Variants: A165K/N174L/T391Y (site-directed mutagenesis, the mutant shows no activity towards L-Ala, L-Lys, or L-Arg) [Proteus mirabilis]; N174L (site-directed mutagenesis, inactive mutant) [Proteus mirabilis]; R173A (site-directed mutagenesis, inactive mutant) [Proteus mirabilis]; R173K (site-directed mutagenesis, inactive mutant) [Proteus mirabilis]; T391Y (site-directed mutagenesis, the mutant shows 47% reduced activity with L-lysine compared to the wild-type enzyme) [Proteus mirabilis]; T391Y/S394Y (site-directed mutagenesis,the mutant exhibits significantly reduced specific activity towards L-Lys (6% residual activity) and toward L-Arg (0.9% residual activity)) [Proteus mirabilis]
pH optimum: 9 (assay at) [Proteus mirabilis]
Temperature optimum: 50 °C (assay at) [Proteus mirabilis]
Crystal structure: purified recombinant His-tagged enzyme, sitting drop vapor diffusion method, mixing of 2.5 mg/ml protein with 0.1 M sodium acetate, pH 4.6, 0.05 M lithium chloride, and 29% w/v PEG 8000, 20°C, X-ray diffraction structure determination and analysis at 1.74 A resolution [Proteus mirabilis]
Cloning: expression of His6-tagged wild-type and mutant enzymes in Escherichia coli strain BL21(DE3) [Proteus mirabilis]
Purification: recombinant His6-tagged wild-type and mutant enzymes from Escherichia coli strain BL21(DE3) by nickel affinity chromatography [Proteus mirabilis]
Application: molecular biology (the enzyme is valuable to serve as a novel non-antibiotic selectable marker in the generation of transgenic plants) [Proteus mirabilis]
Names used: lyr [Proteus mirabilis]

Kuan, Y.; Kao, C.; Chen, C.; Chen, C.; Hu, H.; Hsu, W. Biochemical characterization of a novel lysine racemase from Proteus mirabilis BCRC10725 (2011), Process Biochem., 46, 1914-1920.
Organisms: Proteus mirabilis, Proteus mirabilis BCRC10725
Protein: lyr (M4GGR9) (gene lyr) [Proteus mirabilis, Proteus mirabilis BCRC10725]
Natural substrates and products: L-lysine <=> D-lysine [Proteus mirabilis, Proteus mirabilis BCRC10725]
Substrates and products: L-arginine <=> D-arginine [Proteus mirabilis, Proteus mirabilis BCRC10725]; enzyme residue S394 residue plays a crucial role in determining the preference of Lyr to lysine and arginine. No activity by wild-type and mutant enzyme with alanine, methionine, histidine, tryptophan, leucine, glutamine, asparagine and serine [Proteus mirabilis, Proteus mirabilis BCRC10725]
Cofactors: pyridoxal 5'-phosphate (dependent on) [Proteus mirabilis]
Inhibitors (-): hydroxylamine (completely inhibition of the enzyme's L-Lys racemization at 5 mM, partially restored by the addition of pyridoxal 5'-phosphate) [Proteus mirabilis]
KM: 1-7 mM for L-arginine (pH 8.0, 50°C, recombinant mutant S394T) [Proteus mirabilis]; 1-2.5 mM for L-arginine (pH 8.0, 50°C, recombinant mutant S394C) [Proteus mirabilis]; 2-6 mM for L-lysine (pH 8.0, 50°C, recombinant mutant S394C) [Proteus mirabilis]; 2-6 mM for L-lysine (pH 8.0, 50°C, recombinant mutant S394N) [Proteus mirabilis]; 14.9 mM for L-arginine (pH 8.0, 50°C, recombinant wild-type enzyme) [Proteus mirabilis]; 17.1 mM for L-arginine (pH 8.0, 50°C, recombinant mutant S394N) [Proteus mirabilis]; 17.8 mM for L-arginine (pH 8.0, 50°C, recombinant mutant S394Y) [Proteus mirabilis]; 21.8 mM for L-lysine (pH 8.0, 50°C, recombinant wild-type enzyme) [Proteus mirabilis]; 25.2 mM for L-lysine (pH 8.0, 50°C, recombinant mutant S394T) [Proteus mirabilis]; 26.5 mM for L-lysine (pH 8.0, 50°C, recombinant mutant S394Y) [Proteus mirabilis]
kcat: 10.83 s-1 for L-arginine (pH 8.0, 50°C, recombinant wild-type enzyme) [Proteus mirabilis]; 14.93 s-1 for L-lysine (pH 8.0, 50°C, recombinant mutant S394Y) [Proteus mirabilis]; 16.2 s-1 for L-arginine (pH 8.0, 50°C, recombinant mutant S394C) [Proteus mirabilis]; 17.45 s-1 for L-arginine (pH 8.0, 50°C, recombinant mutant S394T) [Proteus mirabilis]; 18.75 s-1 for L-arginine (pH 8.0, 50°C, recombinant mutant S394N) [Proteus mirabilis]; 19.67 s-1 for L-arginine (pH 8.0, 50°C, recombinant mutant S394Y) [Proteus mirabilis]; 31.25 s-1 for L-lysine (pH 8.0, 50°C, recombinant mutant S394N) [Proteus mirabilis]; 50.68 s-1 for L-lysine (pH 8.0, 50°C, recombinant mutant S394C) [Proteus mirabilis]; 55.43 s-1 for L-lysine (pH 8.0, 50°C, recombinant wild-type enzyme) [Proteus mirabilis]; 62.5 s-1 for L-lysine (pH 8.0, 50°C, recombinant mutant S394T) [Proteus mirabilis]
Specific activity: 568 µmol/min/mg (purified recombinant His-tagged enzyme, substrate L-arginine, pH 8.0, 50°C) [Proteus mirabilis]; 887 µmol/min/mg (purified recombinant His-tagged mutant S394Y, substrate L-lysine, pH 8.0, 50°C) [Proteus mirabilis]; 980 µmol/min/mg (purified recombinant His-tagged mutant S394C, substrate L-arginine, pH 8.0, 50°C) [Proteus mirabilis]; 1043 µmol/min/mg (purified recombinant His-tagged mutant S394T, substrate L-arginine, pH 8.0, 50°C) [Proteus mirabilis]; 1185 µmol/min/mg (purified recombinant His-tagged mutant S394Y, substrate L-arginine, pH 8.0, 50°C) [Proteus mirabilis]; 1200 µmol/min/mg (purified recombinant His-tagged mutant S394N, substrate L-arginine, pH 8.0, 50°C) [Proteus mirabilis]; 1633 µmol/min/mg (purified recombinant His-tagged mutant S394N, substrate L-lysine, pH 8.0, 50°C) [Proteus mirabilis]; 2356 µmol/min/mg (purified recombinant His-tagged mutant S394C, substrate L-lysine, pH 8.0, 50°C) [Proteus mirabilis]; 2828 µmol/min/mg (purified recombinant His-tagged enzyme, substrate L-lysine, pH 8.0, 50°C) [Proteus mirabilis]; 3127 µmol/min/mg (purified recombinant His-tagged mutant S394T, substrate L-lysine, pH 8.0, 50°C) [Proteus mirabilis]
Variants: S394C (site-directed mutagenesis, the mutant shows 1.5fold increased activity with L-arginine compared to the wild-type enzyme) [Proteus mirabilis]; S394N (site-directed mutagenesis, the mutant shows about 2.2fold increased activity with L-arginine compared to the wild-type enzyme) [Proteus mirabilis]; S394T (site-directed mutagenesis, the mutant shows 1.8fold increased activity with L-arginine compared to the wild-type enzyme) [Proteus mirabilis]; S394Y (site-directed mutagenesis, the mutant shows 2.1fold increased activity with L-arginine compared to the wild-type enzyme) [Proteus mirabilis]
pH optimum: 8-9 (recombinant His-tagged enzyme, substrate L-lysine) [Proteus mirabilis]
Temperature optimum: 50 °C (recombinant His-tagged enzyme, substrate L-lysine) [Proteus mirabilis]
Cloning: gene lyr, expression of His-tagged wild-type and mutant enzymes in Escherichia coli strain BL21(DE3) [Proteus mirabilis]
Purification: recombinant His-tagged wild-type and mutant enzymes from Escherichia coli strain BL21(DE3) [Proteus mirabilis]
Names used: lyr [Proteus mirabilis]

Wang, X.; Yang, L.; Cao, W.; Ying, H.; Chen, K.; Ouyang, P. Efficient production of enantiopure D-lysine from L-lysine by a two-enzyme cascade system (2016), Catalysts, 6, 168-178 .
Organisms: Proteus mirabilis, Proteus mirabilis BCRC10725
Natural substrates and products: L-lysine <=> D-lysine [Proteus mirabilis, Proteus mirabilis BCRC10725]
Cofactors: pyridoxal 5'-phosphate (required, addition of pyridoxal 5'-phosphate cannot further improve the specific activity of the recombinant whole-cell BL21?LYR) [Proteus mirabilis]
Metals and ions: the addition of metal ions including Ca2+, Co2+, Fe2+, Fe3+, K+, Ni2+, Mg2+, Mn2+, Cu2+, and Zn2+ at 1 mM has no significant effect on LYR activity [Proteus mirabilis]
Variants: for D-lysine production, a two-step process for D-lysine production from L-lysine by the successive microbial racemization and asymmetric degradation with lysine racemase and decarboxylase is developed. L-lysine is rapidly racemized to give DL-lysine, and L-lysine is selectively catabolized to generate cadaverine by lysine decarboxylase. In order to obtain enantiopure D-lysine, chiral selective degradation of L-lysine from the reaction mixture of DL-lysine is necessary. Under optimal conditions, 750.7 mmol/l D-lysine is finally obtained from 1710 mmol/l L-lysine after 1 h of racemization reaction and 0.5 h of decarboxylation reaction. D-lysine yield can reach 48.8% with enantiomeric excess of 99% or more [Proteus mirabilis]
Subunits: x * 45000, recombinant enzyme, SDS-PAGE [Proteus mirabilis]
pH optimum: 7 (recombinant enzyme) [Proteus mirabilis]
pH range: 4-8 (activity range, recombinant enzyme, profile overview) [Proteus mirabilis]
Temperature optimum: 37 °C (recombinant enzyme) [Proteus mirabilis]
Temperature range: 20-50 °C (activity range, recombinant enzyme, profile overview) [Proteus mirabilis]
Cloning: gene LYR, functional recombinant expression in Escherichia coli strain BL21(DE3), showing high lysine racemase activity. L-Lysine is rapidly racemized to give DL-lysine, and the D-lysine yield is approximately 48% after 0.5 h [Proteus mirabilis]
Names used: lyr [Proteus mirabilis]

Tape, C.J.; Norrie, I.C.; Worboys, J.D.; Lim, L.; Lauffenburger, D.A.; Joergensen, C. Cell-specific labeling enzymes for analysis of cell-cell communication in continuous co-culture (2014), Mol. Cell. Proteomics, 13, 1866-1876 .
Organisms: Proteus mirabilis
Natural substrates and products: L-lysine <=> D-lysine
Function: unlike wild-type enzyme LyrWT, enzyme mutant LyrM37-KDEL is a truly intracellular D-lysine conversion enzyme; physiological function (enzyme Lyr catalyzes the conversion of D-lysine into L-lysine. Proteus mirabilis Lyr activity is independent of its putative signal peptide and can function in the eukaryotic endoplasmic reticulum)
Variants: in an attempt to limit extracellular Lyr (while retaining the catalytic activity), amino acids 1-36 are removed from the enzyme (LyrM37) and a C-terminal KDEL ER retention motif (LyrM37-KDEL) is added
Subunits: Lyr contains a globular catalytic core (amino acids 37-407) distinct from the putative signal peptide
Cloning: recombinant expression of C-terminally HA-tagged wild-type enzyme and mutant enzyme LyrM37-KDEL, codon optimized for mouse expression, in C3H10T1/2 cells or MDA-MB-231 cells. MDA-MB-231 cells are infected with pGIPZ lentivirus for GFP expression, and C3H10T1/2 cells are infected with pMSCV-pBabeMCS-IRES-RFP retrovirus for RFP expression, identification of proteotypic Lyr peptides suitable for relative isotopic quantification. Wild-type Proteus mirabilis Lyr is prolifically secreted from eukaryotic cells in contrast to mutant enzyme LyrM37-KDEL. Extracellular Lyr converts labeled D-lysine to labeled L-lysine in conditioned media and severely compromises coculture labeling efficiency. Cells stably transfected with LyrM37-KDEL achieve proliferation comparable to that with L-lysine when grown on concentrations of D-lysine greater than 1 mM
Application: the enzyme is used for isotopic labeling of cells
Names used: lyr